DTTP biosynthesis in Streptococcus thermophilus (strain ATCC BAA-491 / LMD-9)

Class: Pyrimidine metabolism

Member: Thymidylate synthase, gene thyA (STER_0622), UniProt Q03LN3, EC 2.1.1.45
  dUMP + (6R)-5,10-methylene-5,6,7,8-tetrahydrofolate = 7,8-dihydrofolate + dTMP [RHEA:12104]
  Location: Cytoplasm
  Function: Catalyzes the reductive methylation of 2'-deoxyuridine-5'-monophosphate (dUMP) to 2'-deoxythymidine-5'-monophosphate (dTMP) while utilizing 5,10-methylenetetrahydrofolate (mTHF) as the methyl donor and reductant in the reaction, yielding dihydrofolate (DHF) as a by-product. This enzymatic reaction provides an intracellular de novo source of dTMP, an essential precursor for DNA biosynthesis.
  Evidence for the pathway: by sequence model
